APOBEC3A (Homo sapiens): relations recorded in Comparative Toxicogenomics Database
Gene-to-gene relations here were derived automatically, often by joining two papers through a shared chemical. They need not mean that one gene acts on the other.

APOBEC3A is affected by 2,2',4,4'-Tetrabromodiphenyl ether [PMID 23146750]; CGP 52608 [PMID 28238834]; S-(1,2-dichlorovinyl)-L-cysteine [PMID 35811015]; benzo[a]pyrene [PMID 20064835]; copper(II) sulfate [PMID 19549813]; gadodiamide [PMID 20959327]; lipopolysaccharide [PMID 35811015]; nickel atom [PMID 23195993, 25583101]; ozone [PMID 35430440]; paracetamol [PMID 26690555, 29067470]; silicon dioxide [PMID 25351596]; urethane [PMID 28818685]; valproic acid [PMID 29154799].
APOBEC3A is in a complex with RORA.